cathepsin R
KEGG ortholog K09601
Symbol: CTSR
EC: 3.4.22.-

Functional classification
* KEGG Orthology (KO) > Brite Hierarchies > Protein families: metabolism > Peptidases and inhibitors
* Peptidases and inhibitors > Cysteine peptidases > Family C1: papain family

Genes in model organisms
* Mus musculus (house mouse): Ctsr, Cts6
* Rattus norvegicus (rat): Ctsr, Ctsrl1

References
* Sol-Church K et al. Characterization of mouse cathepsin R, a new member of a family of placentally expressed cysteine proteases. Biochim Biophys Acta 1492:488-92 (2000) doi:10.1016/S0167-4781(00)00114-7
